Methionyl-tRNA formyltransferase (fmt, PA0018)

Organism: Pseudomonas aeruginosa PAO1
General function: Involved in methionyl-tRNA formyltransferase activity
Specific function: Modifies the free amino group of the aminoacyl moiety of methionyl-tRNA(fMet). The formyl group appears to play a dual role in the initiator identity of N-formylmethionyl-tRNA by:(I) promoting its recognition by IF2 and (II) impairing its binding to EFTu-GTP

Reactions
L-Methionyl-tRNA + N10-Formyl-THF <=> Tetrahydrofolic acid + N-Formylmethionyl-tRNA
N10-Formyl-THF + L-Methionyl-tRNA (Met) => N-Formylmethionyl-tRNA + Hydrogen ion + Tetrahydrofolic acid
N10-Formyl-THF + L-methionyl-tRNA(fMet) => Tetrahydrofolic acid + N-formylmethionyl-tRNA(fMet)

Metabolites
Hydrogen ion; N10-Formyl-THF; Tetrahydrofolic acid

Gene Ontology
Function: catalytic activity; glycine hydroxymethyltransferase activity; hydroxymethyl-, formyl- and related transferase activity; methionyl-tRNA formyltransferase activity; methyltransferase activity; transferase activity; transferase activity, transferring one-carbon groups
Process: biosynthetic process; cellular macromolecule biosynthetic process; macromolecule biosynthetic process; metabolic process; translation